# LG100268
Type: synthetic organic

Targets:
1. Retinoid X receptor-α [RXRA] (agonist; pIC50 8.5; human; PMID 10637371, 8837780, 8308867)
2. Retinoid X receptor-β (agonist; pIC50 8.1-8.5; PMID 10637371, 8837780, 8308867)
3. Retinoid X receptor-γ (agonist; pIC50 8.0-8.5; PMID 10637371, 8837780, 8308867)